Deaf1 (MGI:MGI:1858496)
Organism: Mus musculus
Type: Gene Ontology causal activity model

Annotated activities:
- Deaf1 acts causally upstream of or within regulation of transcription by RNA polymerase II [direct assay: PMID 9860983]
- Deaf1 has protein binding; input Lmo2 [physical interaction: PMID 9860983]
- Deaf1 has protein binding; input Lmo4 [physical interaction: PMID 9860983]
Other statements:
- Deaf1 (part of RNA polymerase II transcription regulator complex) [direct assay: PMID 9860983]